Regulon: L10_leader regulon
Species: Cyanothece sp. ATCC 51142
Database: RegPrecise 3
Biological process: Ribosome biogenesis
Regulator family: RF00557
Regulog: L10_leader - Cyanobacteria
Regulator type: RNA regulatory element
Size: 2 genes in 1 operons
Method: comparative genomics reconstruction; positions are relative to the first gene's start codon

Regulated operons:
- rplJ-rplL. Element: AAATAAACTTTGGTT... at -196 (score 69.2). Genes: rplJ (cce_0224): 50S ribosomal protein L10; rplL (cce_0223): ribosomal protein L7/L12.
